Compound: Deisopropyldeethylatrazine
KEGG compound C06560

## Properties
- Formula: C3H4ClN5
- Exact mass: 145.0155
- Mol weight: 145.55

## Reactions
- 2 Deisopropylatrazine + Oxygen <=> 2 Deisopropyldeethylatrazine + 2 Acetaldehyde (R05567, EC 1.14.15.-)
- 2 Deethylatrazine + Oxygen <=> 2 Deisopropyldeethylatrazine + 2 Acetone (R05568, EC 1.14.15.-)
- Deisopropyldeethylatrazine + H2O <=> 2-Chloro-4-hydroxy-6-amino-1,3,5-triazine + Ammonia (R05569, EC 3.8.1.8)

## Pathways
- Atrazine degradation (map00791)
- Microbial metabolism in diverse environments (map01120)

## Cross-references
- CAS: 3397-62-4
- PubChem: 8789
- ChEBI: 27726
- J-GLOBAL: J80.717F
